Relations of Homo sapiens sphinganine 1-phosphate(1-) in Recon X, through Pathway Commons
These relations were computed from reaction records, so a cited paper may support only one of the underlying steps.

sphinganine 1-phosphate(1-) is produced from O-phosphonatoethanaminium(1-) [PMID 2061324, 5432798, 11018465]; hexadecanal [PMID 2061324, 5432798, 11018465]; sphinganine(1+) [PMID 10751414].
sphinganine 1-phosphate(1-) is used to produce O-phosphonatoethanaminium(1-) [PMID 11018465, 14570870]; hexadecanal [PMID 11018465, 14570870, 18558101, 30090628, 30635364]; sphinganine(1+) [PMID 7575445, 12815058].